# Transfer of a rhamnosyl group: reactions of human microbiome metabolites

Source: MiMeDB, the Microbial Metabolites Database

## Reactions (main precursor => main product)
Guanosine diphosphate mannose => Guanosine diphosphate; enzyme: D-rhamnosyltransferase WbpZ; found in 1 microbe, among them Pseudomonas aeruginosa; source RHEA
dTDP-beta-L-rhamnose => dTDP; enzyme: Protein-arginine rhamnosyltransferase; found in 5 microbes, among them Neisseria meningitidis, Pseudomonas putida, Shewanella oneidensis, Pseudomonas aeruginosa; source RHEA